# YdcSTUV ABC transporter complex
Organism: Escherichia coli K-12
Complex Portal accession: CPX-4446
Also called: YdcSTUV complex
Assembly: Heteropentamer

Putative putreceine transporter, may also act as the channel for double-stranded DNA uptake during natural transformation. Member of the ATP-binding cassette (ABC) superfamily of transporters, prokaryote-type (PK-type) subfamily.

Properties: ATP-binding cassette (ABC) transporters are integral membrane proteins that actively transport molecules across the lipid membrane against a concentration gradient, using the energy derived from the hydrolysis of ATP. ABC transporters are composed of two transmembrane domains (TMDs) which are the integral membrane proteins and two nucleotide binding domain (NBDs) proteins associated with the TMDs on one side of the membrane. The TMDs form the transport channel and consist of several membrane-spanning alpha-helices. The NBDs bind and hydrolyse ATP. ATP binding induces conformational changes in the NBDs, forcing them into closer contact and forming the characteristic nucleotide sandwich dimer. This then causes a conformational change in the TMDs which results in the opening of the transport channel. The PK-type ABC transporters are importers that require additional periplasmic binding proteins to recruit substrates from the extracellular space and deliver them to the core transporter. Typically each component in PK-type ABC transporters is a separate protein, arising from an individual gene in an operon coding for the complete transporter.

Gene Ontology: membrane (GO:0016020); ATP binding (GO:0005524); ATPase-coupled transmembrane transporter activity (GO:0042626); ATP-binding cassette (ABC) transporter complex, substrate-binding subunit-containing (GO:0055052); transmembrane transport (GO:0055085)

Components:
1. ydcV (Inner membrane ABC transporter permease protein YdcV, UniProt P0AFR9), 1 copy
2. ydcS (Bifunctional polyhydroxybutyrate synthase / ABC transporter periplasmic binding protein, UniProt P76108), 1 copy
3. ydcU (Inner membrane ABC transporter permease protein YdcU, UniProt P77156), 1 copy
4. ydcT (Uncharacterized ABC transporter ATP-binding protein YdcT, UniProt P77795), 2 copies

EC: 3.6.3
Evidence: biological system reconstruction evidence based on inference from background scientific knowledge used in manual assertion (ECO:0005547)
References: PMID 18634750, PMID 26826386